probable permease (PA0476)

Organism: Pseudomonas aeruginosa PAO1
Location: Cytoplasmic Membrane
General function: nucleobase transport
Specific function: nucleobase transmembrane transporter activity

Gene Ontology
Component: membrane
Function: nucleobase transmembrane transporter activity
Process: nucleobase transport